Organism: Methylacidiphilum infernorum (isolate V4) (Methylokorus infernorum (strain V4))

Member: Fructose-1,6-bisphosphatase class 1, gene fbp (Minf_1684), UniProt B3DWS5, EC 3.1.3.11
  beta-D-fructose 1,6-bisphosphate + H2O = beta-D-fructose 6-phosphate + phosphate [RHEA:11064]
  Cofactors: Mg(2+)
  Location: Cytoplasm
  Evidence for the pathway: by sequence model

Pathway: gluconeogenesis (carbohydrate biosynthesis) in Methylacidiphilum infernorum (isolate V4) (Methylokorus infernorum (strain V4)).
